Organism: Homo sapiens
Source: DisGeNet, disease

Members (8):
- ALB, CCR5, FAS, HLA-B, LGALS1, LGALS3, LGALS9, PLAU

Category: Nephritis